EC 1.14.13.111: methanesulfonate monooxygenase (NADH)

Other names: mesylate monooxygenase; methanesulfonic acid monooxygenase; MSAMO; MSA monooxygenase
Class: Oxidoreductases (EC 1.-.-.-) > Acting on paired donors, with incorporation or reduction of molecular oxygen. The oxygen incorporated need not be derived from O2 (EC 1.14.-.-) > With NADH or NADPH as one donor, and incorporation of one atom of oxygen (EC 1.14.13.-)
Reaction catalysed:
- methanesulfonate + NADH + O2 = sulfite + formaldehyde + NAD(+) + H2O
Rhea reactions: methanesulfonate + NADH + O2 = sulfite + formaldehyde + NAD(+) + H2O (RHEA:26077)
Comments:
- Methanesulfonate is the simplest of the sulfonates and is a substrate for the growth of certain methylotrophic microorganisms.
- Compared with EC 1.14.14.5, this enzyme has a restricted substrate range that includes only the short-chain aliphatic sulfonates (methanesulfonate to butanesulfonate) and excludes all larger molecules, such as arylsulfonates.
- The enzyme from the bacterium Methylosulfonomonas methylovora is a multicomponent system comprising an hydroxylase, a reductase (MsmD) and a ferredoxin (MsmC).
- The hydroxylase has both large (MsmA) and small (MsmB) subunits, with each large subunit containing a Rieske-type [2Fe-2S] cluster.
- Formerly EC 1.14.14.6.
Cofactors recorded on its proteins: [2Fe-2S] cluster (2), Fe cation (1), FAD (1)

Swiss-Prot proteins (4 in 1 organisms):
- Methylosulfonomonas methylovora: msmA (Q9X404), msmB (Q9X405), msmC (P70752), msmD (Q9X406)
